Serotonin HTR1 group and FOS pathway (part 2 of 5)
Homo sapiens pathway, WikiPathways WP722
Classified as: serotonin signaling pathway

28. MAPKAPK2 modifies CREB1 (ProtModification MAPKAPK2 --+> CREB1; MedLine Reference 8887554:4 Sentence We show that MAPKAP kinase-2 phosphorylates CREB at Ser133 in vitro, that the FGF- or stress-induced activation of MAPKAP kinase-2 and phosphorylation of CREB and ATF-1 are prevented by similar concentrations of the specific p38 MAP kinase inhibitor SB 203580, and that MAPKAP kinase-2 is the only detectable SB 203580-sensitive CREB kinase in SK-N-MC cell extracts. CellLineName sk-n-mc Source Ariadne Pathways -------------------------------------------------------------------------------- MedLine Reference 10487749:1189 Sentence MK2 phosphorylates the nuclear transcription factors CREB (Tan et al. , 1996 ; Iordanov et al. , 1997 ), ATF-1 (Tan et al. , 1996 ) and SRF (Heidenreich et al. , 1999 ), indicating a role in transcriptional regulation. Journal EMBO Journal Reference v18 i18 p4969 (1999) Journal Link http://embojournal.npgjournals.com/cgi/content/full/18/18/4969 Source Ariadne Pathways -------------------------------------------------------------------------------- MedLine Reference 9422727:1245 Sentence Although it has been shown that MAPKAPK-2 phosphorylates CREB at Ser-133 in vitro ( 73 ), we did not observe an increase in phosphorylation of CREB by MAPKAPK-2 activated by OA HS. Journal J. Biol. Chem Journal Reference v273 i2 p749 (1998) Journal Link http://www.jbc.org/cgi/content/full/273/2/749 CellLineName 9L Source Ariadne Pathways -------------------------------------------------------------------------------- MedLine Reference 9139689:1033 Sentence One of the downstream targets of p38 is the MAPKAP kinase-2, which can activate the transcription factors CREB and ATF-1 ( 18 ) and phosphorylate heat-shock protein hsp27 ( 19 , 20 ). Journal J. Biol. Chem Journal Reference v272 i19 p12422 (1997) Journal Link http://www.jbc.org/cgi/content/full/272/19/12422 CellType pre B Source Ariadne Pathways -------------------------------------------------------------------------------- MedLine Reference 11123233:1259 Sentence Furthermore, activation of MAPKAP kinase 2 results in activation of the transcriptional factor CREB ( 44 ) as well as HSP27 in human cells and HSP25 in bovine and murine cells ( 4 , 17 ). Journal Heart Circul Journal Reference v280 i1 pH189 (2001) Journal Link http://ajpheart.physiology.org/cgi/content/full/280/1/H189 CellLineName P0 Source Ariadne Pathways -------------------------------------------------------------------------------- MedLine Reference 11907026:1240 Sentence In contrast to EGF or NGF , fibroblast growth factor (FGF )-induced CREB phosphorylation is mediated by MAPKAP kinase-2 ( 14 ) that lies immediately downstream from p38MAPK. Journal J. Biol. Chem Journal Reference v277 i21 p18710 (2002) Journal Link http://www.jbc.org/cgi/content/full/277/21/18710 Source Ariadne Pathways -------------------------------------------------------------------------------- MedLine Reference 12810757:1144 Sentence Therefore,
p90rsk2 and MAPKAP kinase-2 might be responsible for phosphorylation of CREB downstream from ERK and p38 MAPK, respectively. Journal Hypertension Journal Reference v42 i2 p177 (2003) Journal Link http://hyper.ahajournals.org/cgi/content/full/42/2/177 CellType macrophage Source Ariadne Pathways -------------------------------------------------------------------------------- MedLine Reference 9759836:1029 Sentence In addition, MAPKAPK-2, a downstream target for p38 MAPK, phosphorylates CREB in response to FGF and arsenite ( 33 ). Journal J. Immunol Journal Reference v161 i7 p3225 (1998) Journal Link http://www.jimmunol.org/cgi/content/full/161/7/3225 CellType myocyte Source Ariadne Pathways -------------------------------------------------------------------------------- MedLine Reference 11278709:1233 Sentence PKA , PKC , CaM kinase, CK2 , MAPKAP kinase-2, p60 S6K , and p90 RSK have been reported to phosphorylate CREB . Journal J. Biol. Chem Journal Reference v276 i17 p13858 (2001) Journal Link http://www.jbc.org/cgi/content/full/276/17/13858 Source Ariadne Pathways -------------------------------------------------------------------------------- MedLine Reference 11006268:1158 Sentence It has been reported that MAPKAP kinase-2 phosphorylates CREB in response to fibroblast growth factor in neuroblastoma cells ( 45 ). Journal J. Biol. Chem Journal Reference v275 i51 p40539 (2000) Journal Link http://www.jbc.org/cgi/content/full/275/51/40539 Source Ariadne Pathways; PMID 8887554, 9139689, 11123233, 11907026, 12810757, 8627578, 11278709, 11006268, 9422727, 10487749)
29. MAPKAPK2 modifies SRF
30. SRF binds ELK4 (Binding ELK4 ---- SRF; PMID 406657, 11846562, 11406578)
31. SRF binds FOS (PromoterBinding SRF --+> FOS; -------------------------------------------------------------------------------- Source Ariadne Pathways MedLine Reference 7854423:1 Sentence Here we show that the general transcription factor TFIIF is also a target for a transcriptional activator, namely serum response factor (SRF), which binds to the c-fos promoter. -------------------------------------------------------------------------------- Source Ariadne Pathways MedLine Reference 12788062:0 Sentence Serum stimulation leads to activation of the serum response factor (SRF)-mediated transcription of immediate-early genes such as c-fos via various signal transduction pathways. -------------------------------------------------------------------------------- Source Ariadne Pathways MedLine Reference 9813041:1 Sentence The transcription factors Elk-1 and Serum Response Factor are necessary for GH-stimulated transcription of c-fos through the Serum Response Element (SRE). -------------------------------------------------------------------------------- Source Ariadne Pathways MedLine Reference 9467416:2 Sentence The binding of SRF to SRE plays an integral role in c-fos transcription and may occur independently of the association of the ternary complex factors. -------------------------------------------------------------------------------- Source Ariadne Pathways MedLine Reference 9584171:8 Sentence Moreover, TFII-I can form in vivo protein-protein complexes with the c-fos upstream activators SRF, STAT1, and STAT3. -------------------------------------------------------------------------------- Source Ariadne Pathways MedLine Reference 8864058:3 Sentence SRF is hyperphosphorylated in senescent HDFs and fails to bind to the serum-response element in the c-fos promoter. -------------------------------------------------------------------------------- CellType fibroblast Source Ariadne Pathways MedLine Reference 8413226:4 Sentence Phosphorylation of serine 103 significantly enhances the affinity and rate with which SRF associates with its binding site, the serum response element,
within the c-fos promoter. -------------------------------------------------------------------------------- CellLineName PML-/ CellType promyelocyte Source Ariadne Pathways MedLine Reference 12622724:3 Sentence PML modulates SRF-mediated c-fos promoter activities upon addition of serum to cells or expression of constitutively active Rho family GTPases. -------------------------------------------------------------------------------- Tissue muscle Source Ariadne Pathways MedLine Reference 10642500:0 Sentence Serum response factor (SRF) is a key transcriptional activator of the c-fos gene and of muscle-specific gene expression. -------------------------------------------------------------------------------- CellLineName LEC Source Ariadne Pathways MedLine Reference 9570363:5 Sentence SRF may play an important role in the development of hepatocellular carcinoma in LEC rats by mediating the proto-oncogene c-fos induction.)
32. ELK1 binds SRF (Binding ELK1 ---- SRF; MedLine Reference 11245588:10383 Sentence The three MAP kinase pathways regulate AP-1 activity both by increasing the transcription of the jun and fos genes and by phosphorylation of newly synthesized AP-1 transcription complexes. c-Fos gene transcription is activated by the cooperative interaction of Elk-1 with the serum response factor (SRF). Journal Cell Phys Journal Reference v280 i4 pC719 Journal Link http://ajpcell.physiology.org/cgi/content/full/280/4/C719 -------------------------------------------------------------------------------- MedLine Reference 12600988:10161 Sentence First, it has been concluded from many transfection (permanent and transient) experiments that the serum response factor-ELK1 complex, likely also including the nearby AP-1 proteins, is required for the optimal transcriptional response to growth factors and to phorbol esters (TPA ). Journal J. Biol. Chem Journal Reference v278 i18 p15794 Journal Link http://www.jbc.org/cgi/content/full/278/18/15794 -------------------------------------------------------------------------------- MedLine Reference 10477597:10028 Sentence Also, they phosphorylate Elk1, which interacts with the serum response factor and participates in c- fos activation (reviewed in Refs. 18 and 19 ). Journal J. Immunol Journal Reference v163 i6 p3279 Journal Link http://www.jimmunol.org/cgi/content/full/163/6/3279 -------------------------------------------------------------------------------- MedLine Reference 131101359:11268 Sentence D. (1994) The transcription factors Elk-1 and serum response factor interact by direct protein-protein contacts mediated by a short region of Elk-1. Journal J. Neurochem Journal Reference v77 i1 p25 Journal Link http://www.blackwell-synergy.com/doi/full/10.1046/j.1471-4159.2001.00232.x -------------------------------------------------------------------------------- MedLine Reference 131104515:11133 Sentence We have designed and expressed a dominant-negative mutant of Elk-1 that binds to DNA and serum response factor but lacks the phosphorylation-dependent transcriptional activation domain. Journal J. Neurochem Journal Reference v97 i1 p8 Journal Link http://www.blackwell-synergy.com/doi/full/10.1111/j.1471-4159.2006.03749.x -------------------------------------------------------------------------------- MedLine Reference 162101848:11031 Sentence One possibility is that the sequence-specificity of DNA recognition by Sd is augmented by the coactivator; this could be achieved, for example, if Vg itself contacts some bases or if it alters the stability of Sdthat confer added DNA-binding specificity on a complex by contacting the DNA,
as in the interactions of SAP1 and ELK-1 with serum response factor [ 14 ]. Journal Current Biology Journal Reference v9 i7 p7 Journal Link http://www.current-biology.com/content/article/fulltext?uid=PIIS0960982299801547 Organ wing -------------------------------------------------------------------------------- MedLine Reference 9755064:10025 Sentence Activated Elk-1 interacts with the serum response factor (SRF) to mediate transcription through serum response elements (SREs) and adjacent Ets motif sequences contained within the 5'-flanking region of several genes (reviewed in Ref. 24 ), including the immediate-early gene (IEG) Egr-1 ( 59 ). Journal Cell Phys Journal Reference v275 i4 pC1104 Journal Link http://ajpcell.physiology.org/cgi/content/full/275/4/C1104 Tissue serum -------------------------------------------------------------------------------- MedLine Reference 10196167:10161 Sentence Elk-1 forms a ternary complex with serum response factor and the serum response element (SRE ) that is present in many genes ( 35 ). Journal J. Biol. Chem Journal Reference v274 i16 p10897 Journal Link http://www.jbc.org/cgi/content/full/274/16/10897 Tissue serum -------------------------------------------------------------------------------- MedLine Reference 11053438:10182 Sentence Activation of Transcription Factor Elk1 during Thapsigargin-induced pip92 Expression-- Previous studies have shown that serum response element (SRE ) present in the pip92 promoter can interact with recombinant serum response factor (SRF ) and Elk1 proteins forming a tertiary complex ( 16 , 25 ). Journal J. Biol. Chem Journal Reference v276 i3 p2132 Journal Link http://www.jbc.org/cgi/content/full/276/3/2132 Tissue serum -------------------------------------------------------------------------------- MedLine Reference 11839761:10228 Sentence When phosphorylated by ERK2, Elk-1 forms a complex with the serum response factor and binds the serum response promoter element to enhance transcription from the c- fos promoter. Journal J. Biol. Chem Journal Reference v277 i16 p13889 Journal Link http://www.jbc.org/cgi/content/full/277/16/13889 Tissue serum; PMID 11245588, 12600988, 10477597, 11268, 11133, 11031, 9755064, 11053438, 11839761)
33. ELK1 binds FOS (PromoterBinding ELK1 --+> FOS; -------------------------------------------------------------------------------- Journal Link http://www.jimmunol.org/cgi/content/full/167/2/827 CellType t cell Source Ariadne Pathways MedLine Reference 11441089:1223 Sentence Elk-1 is known to constitutively associate with serum response factor (SRF) homodimers at the serum response element (SRE) of the 5' c- fos gene DNA promoter/enhancer (reviewed by Cahill et al. in Ref. 28 ). Journal J. Immunol Journal Reference v167 i2 p827 (2001) -------------------------------------------------------------------------------- Journal Link http://www.jbc.org/cgi/content/full/271/44/27366 CellType t cell Source Ariadne Pathways MedLine Reference 8910314:1030 Sentence In addition, JNKs up-regulate c-Fos expression by phosphorylation of the ternary complex factor, p62 TCF (Elk-1), which binds the c- fos promoter ( 23 , 25 ). Journal J. Biol. Chem Journal Reference v271 i44 p27366 (1996) -------------------------------------------------------------------------------- Journal Link http://www.jbc.org/cgi/content/full/275/21/16064 CellLineName ags Source Ariadne Pathways MedLine Reference 10747974:1309 Sentence Elk-1 binds the c- fos promoter together with the serum response factor ( SRF ) at the serum response element. Journal J. Biol. Chem Journal Reference v275 i21 p16064 (2000) -------------------------------------------------------------------------------- Journal Link http://www.jbc.org/cgi/content/full/277/43/40911 Source Ariadne Pathways MedLine Reference 12145292:1036 Sentence Subsequently, phosphorylated/activated Elk-1 binds the c- fos promoter and allows transcriptional activation of c- fos , an immediate early response gene ( 10 , 11 ). Journal J. Biol. Chem Journal Reference v277 i43 p40911 (2002) -------------------------------------------------------------------------------- Journal Link http://www.jbc.org/cgi/content/full/273/27/16905 Source Ariadne Pathways MedLine Reference 9642252:1220 Sentence Elk-1 binds to a serum response element within the c- fos promoter region together with a serum response factor, inducing c-Fos expression ( 42 , 52 , 53 ). Journal J. Biol. Chem Journal Reference v273 i27 p16905 (1998); PMID 11441089, 8910314, 10747974, 12145292, 9642252)
34. MAPK3 modifies RPS6K
35. MAPK3 modifies MAPKAPK2 (ProtModification MAPK3 --+> MAPKAPK2; MedLine Reference 10625698:1036 Sentence Activated MAPK interacts with a number of downstream targets, including the p90 ribosomal S6 kinase (p90 Rsk ) ( 19 ) and MAPK-activated protein kinase-2 (MAPKAP-K2 ) ( 20 , 21 ), which are activated by ERK1/2 and p38 MAPK , respectively. Journal J. Biol. Chem Journal Reference v275 i2 p1457 (2000) Journal Link http://www.jbc.org/cgi/content/full/275/2/1457 Organ ventricle CellType myocyte Source Ariadne Pathways -------------------------------------------------------------------------------- MedLine Reference 7923353:0 Sentence MAPK-activated protein kinase-2 (MAPKAP kinase-2) is activated in vitro by the p42 and p44 isoforms of MAPK (p42/p44MAPK). Source Ariadne Pathways -------------------------------------------------------------------------------- MedLine Reference 8900202:1138 Sentence MBP is an efficient substrate for ERK1 and ERK2, whereas GST-cJun (1-169) includes the activating phosphorylation sites Ser-63 and Ser-73, which have been shown to be phosphorylated by SAPK/JNK but not by ERK1, ERK2, or p38 HOG1 ( 3 ). 2 Similarly, hsp27 is an efficient substrate for MAPKAPK2, which in turn is predominantly activated by p38 HOG1, although MAPKAPK2 can also be phosphorylated in vitro by ERK1 and ERK2 ( 29 , 30 ). -- Fig. 2. Journal J. Biol. Chem Journal Reference v271 i43 p27107 (1996) Journal Link http://www.jbc.org/cgi/content/full/271/43/27107 CellLineName Pam 212 Source Ariadne Pathways -------------------------------------------------------------------------------- MedLine Reference 7592979:1021 Sentence In this article we use a recombinant glutathione S -transferase (GST)-MAPKAP kinase 2-fusion protein and various mutants to study the mechanism of activation of MAPKAP kinase 2 by p44 (ERK1) and p38/40 (RK) in vitro . Journal J. Biol. Chem Journal Reference v270 i45 p27213 (1995) Journal Link http://www.jbc.org/cgi/content/full/270/45/27213 Source Ariadne Pathways -------------------------------------------------------------------------------- MedLine Reference 10753939:1120 Sentence The ERK1 and ERK2 activator, MEK1 , has also been observed to activate MAPKAPK2 ( 58 ). Journal J. Biol. Chem Journal Reference v275 i15 p11284 (2000) Journal Link http://www.jbc.org/cgi/content/full/275/15/11284 Source Ariadne Pathways; PMID 10625698, 7923353, 8900202, 7592979, 10753939)
36. MAPK3 modifies ELK4 (ProtModification MAPK3 --+> ELK4; MedLine Reference 9130707 Sentence Sap-1a is phosphorylated by ERK-1. Source Ariadne Pathways; PMID 9130707)
37. MAPK3 modifies ELK1 (ProtModification MAPK3 --+> ELK1; MedLine Reference 10024371:1025 Sentence Induction of the SRE occurs upon formation of a ternary complex with serum response factor, p62 TCF , and the SRE. 118 ERK1/2 was shown to phosphorylate p62 TCF (also known as elk-1 or SAP-1), resulting in enhanced ternary complex formation. 119 Thus, the SRE present in the c- fos promoter may be regulated by angiotensin II??????stimulated ERK1/2 phosphorylation of p62 TCF , as shown for EGF. 119 Activation of ERK1/2 requires activation of Ras and Raf, events that are regulated by tyrosine phosphorylation. Journal J. Neurosci Journal Reference v19 i5 p1876 (1999) Journal Link http://www.blackwell-synergy.com/links/doi/10.1046/j.1471-4159.2002.01075.x/full/ Tissue fat Organ liver CellType eosinophil CellLineName CWSV1 Source Ariadne Pathways -------------------------------------------------------------------------------- MedLine Reference 11751459:1010 Sentence On bryo 1 treatment, the activity of ERK2 (p42) rapidly increased, with ERK1 (p44) protein levels remaining constant. p44/42 immunoprecipitates from lysates of bryo 1-treated cells had increased their ability to phosphorylate the transcription factor Elk-1. Journal Cell Growth and Diff Journal Reference v12 i12 p641 (2001) Journal Link http://cgd.aacrjournals.org/cgi/content/full/12/12/641 Tissue lymph CellLineName reh Source Ariadne Pathways -------------------------------------------------------------------------------- MedLine Reference 11782488:1286 Sentence It was also reported that BMK1 activation is required for neurotrophin stimulation of MEF2C in both cortical neurons and PC12 cells, distinct from ERK1/2-induced activation of Elk1 and CREB transcription factors ( 30 ). Journal J. Biol. Chem Journal Reference v277 i11 p9614 (2002) Journal Link http://www.jbc.org/cgi/content/full/277/11/9614 Tissue cortex CellType neural CellLineName PC 12 Source Ariadne Pathways -------------------------------------------------------------------------------- MedLine Reference 11297525:1051 Sentence In addition, the activation of ERK1/2 correlated with increased activation of the downstream transcription factor Elk-1. Journal J. Biol. Chem Journal Reference v276 i18 p15537 (2001) Journal Link http://www.jbc.org/cgi/content/full/276/18/15537 Tissue marrow Source Ariadne Pathways -------------------------------------------------------------------------------- MedLine Reference 12032150:1015 Sentence In the nucleus, activated ERK1/2 continuously phosphorylate Elk-1, leading to the prolonged expression of c- fos , which results in the expression of several genes such as matrix metalloproteinase (mmp)-9 ;
MMP-9 activity is required for the induction of the cell motility response. Journal J. Biol. Chem Journal Reference v277 i31 p28256 (2002) Journal Link http://www.jbc.org/cgi/content/full/277/31/28256 Organ kidney CellLineName Madin Darby Source Ariadne Pathways -------------------------------------------------------------------------------- MedLine Reference 9020136:1065 Sentence Likewise GST-Sap, the GST fusion protein containing the C-terminal activation domain of Elk-1 was more readily phosphorylated by ERK-1 than by JNK-1 in vitro (Fig. 1 A , lower right panel ), although this difference was not as pronounced as with GST-Sap. -- Fig. 1. Journal J. Biol. Chem Journal Reference v272 i7 p4219 (1997) Journal Link http://www.jbc.org/cgi/content/full/272/7/4219 Source Ariadne Pathways -------------------------------------------------------------------------------- MedLine Reference 11408617:1037 Sentence Once activated, ERK1/2 can phosphorylate a ternary complex factor, Elk-1, that further interacts with serum response factor and induces the transcription of c-fos through serum-responsive element (Karin, 1995 ). Journal Mol. Pharm Journal Reference v60 i1 p217 (2001) Journal Link http://molpharm.aspetjournals.org/cgi/content/full/60/1/217 Source Ariadne Pathways -------------------------------------------------------------------------------- MedLine Reference 12239223:1248 Sentence ERK1/2 then activates transcription factor ELK-1, whereas JNK and p38 MAPK activate ATF2 . Journal J. Biol. Chem Journal Reference v277 i50 p48755 (2002) Journal Link http://www.jbc.org/cgi/content/full/277/50/48755 Source Ariadne Pathways -------------------------------------------------------------------------------- MedLine Reference 11463794:1190 Sentence A, phosphorylation of Elk1 by HA-ERK1 and HA-ERK1b. Journal J. Biol. Chem Journal Reference v276 i38 p35280 (2001) Journal Link http://www.jbc.org/cgi/content/full/276/38/35280 CellLineName COS-7 Source Ariadne Pathways -------------------------------------------------------------------------------- MedLine Reference 12498787:4 Sentence Since Erk1 and Erk2 regulate transcription from the Fos serum response element (SRE) by phosphorylating the ternary complex factors Elk-1 and SAP-1 ( Treisman, 1995 ), we examined the effect of integrin ligation on the Fos SRE. Journal Renal Phys Journal Reference v276 i29 p26814 (2001) Journal Link http://www.jbc.org/cgi/content/full/276/29/26814 Source Ariadne Pathways; PMID 15963952, 11751459, 11782488, 11297525, 12032150, 11408617, 12239223, 11463794, 12498787)
38. MAP2K1 modifies MAPK1 (ProtModification MAP2K1 --+> MAPK1; -------------------------------------------------------------------------------- MedLine Reference 10428835:1222 Sentence PD98059 is a specific inhibitor for MKK1 and -2 ( 56 ), upstream kinases that phosphorylate and activate ERK ( 15 , 57 ). Journal J. Biol. Chem Journal Reference v274 i32 p22569 (1999) Journal Link http://www.jbc.org/cgi/content/full/274/32/22569 Tissue cortex CellType neural CellLineName DIV Source Ariadne Pathways -------------------------------------------------------------------------------- MedLine Reference 12529254:1190 Sentence The present study provides direct evidence that the P2X7-R can mediate ERK1/2 activation through a cellular pathway that is dependent on intracellular and extracellular Ca2+, Pyk2, c-Src, PI 3-K, and MEK1/2. Journal Cell Phys Journal Reference v284 i2 pC571 (2003) Journal Link http://ajpcell.physiology.org/cgi/content/full/284/2/C571 CellType macrophage Source Ariadne Pathways -------------------------------------------------------------------------------- MedLine Reference 10827000:1180 Sentence MEK1 activity was assayed in muscle protein by measuring the ability of MEK1 immune complexes to phosphorylate a recombinant kinase-inactive MAPK (p42MAPK). Journal Endocrin. Metabol Journal Reference v278 i6 pE992 (2000) Journal Link http://ajpendo.physiology.org/cgi/content/full/278/6/E992 Tissue muscle Source Ariadne Pathways -------------------------------------------------------------------------------- MedLine Reference 12746434:1159 Sentence These activation kinetic data are consistent with the fact that ERK1/2 is specifically activated by MEK1/2. Journal J. Biol. Chem Journal Reference v278 i31 p29000 (2003) Journal Link http://www.jbc.org/cgi/content/full/278/31/29000 Source Ariadne Pathways -------------------------------------------------------------------------------- MedLine Reference 9207092:1125 Sentence Control experiments demonstrated that ERK2 and p38alpha were activated by their cognate MAP kinase kinases, MKK1 and MKK6 (data not shown). Journal PNAS Journal Reference v94 i14 p7337 (1997) Journal Link http://www.pnas.org/cgi/content/full/94/14/7337 Source Ariadne Pathways -------------------------------------------------------------------------------- MedLine Reference 10636870:1150 Sentence MEK1/2 inhibition prevents H 2 O 2 -mediated activation of ERK1/2 to a greater extent than activation of p90RSK. Journal J. Biol. Chem Journal Reference v275 i3 p1739 (2000) Journal Link http://www.jbc.org/cgi/content/full/275/3/1739 CellLineName JURKAT Source Ariadne Pathways -------------------------------------------------------------------------------- MedLine Reference 11303030:1103 Sentence The closely related mammalian kinases, ERK1 and ERK2 (also called p44 and p42),
are activated by the MEK1/2 kinases in response to mitogenic signals. Journal J. Biol. Chem Journal Reference v276 i24 p20805 (2001) Journal Link http://www.jbc.org/cgi/content/full/276/24/20805 Source Ariadne Pathways -------------------------------------------------------------------------------- MedLine Reference 11571230:1117 Sentence Assessment of VES-induced differentiation after blockage of ERK1/2 activation by MEK1 using the chemical inhibitor PD 98059. Journal Cell Growth and Diff Journal Reference v12 i9 p471 (2001) Journal Link http://cgd.aacrjournals.org/cgi/content/full/12/9/471 Source Ariadne Pathways -------------------------------------------------------------------------------- MedLine Reference 12226077:1214 Sentence Expression of dominant negative MEK1 significantly attenuates the bFGF-induced phosphorylation of ERK1/2 (Fig. 3 C , lane 4 on the bottom panel ). Journal J. Biol. Chem Journal Reference v277 i46 p44417 (2002) Journal Link http://www.jbc.org/cgi/content/full/277/46/44417 Source Ariadne Pathways -------------------------------------------------------------------------------- MedLine Reference 12960148:1141 Sentence Furthermore, S100A1-mediated activation of ERK 1/2 could be prevented by preincubation with PD98095 (2-10 µM ) ( Fig. 6 B ), a specific inhibitor of MEK1 ( 26 , 27 ). Journal J. Biol. Chem Journal Reference v278 i48 p48404 (2003) Journal Link http://www.jbc.org/cgi/content/full/278/48/48404 Source Ariadne Pathways; PMID 10428835, 12529254, 10827000, 12746434, 9207092, 10636870, 11303030, 11571230, 12226077, 12960148)
39. MAP2K1 modifies MAPK3 (ProtModification MAP2K1 --+> MAPK3; -------------------------------------------------------------------------------- MedLine Reference 9927426:1014 Sentence Both p42 and p44MAPK are activated by dual phosphorylation on a threonine and a tyrosine residue, achieved by the dual-specificity kinase MKK1/2. Journal EMBO Journal Reference v18 i3 p664 (1999) Journal Link http://embojournal.npgjournals.com/cgi/content/full/18/3/664 CellType fibroblast CellLineName PC 12 Source Ariadne Pathways -------------------------------------------------------------------------------- MedLine Reference 12393899:1257 Sentence Furthermore, expression of a constitutively active MKK1, which directly activated ERK1/2, suppressed cortical neuron apoptosis induced by expression of recombinant wild-type GSK3eta or the GSK3eta(S9A) mutant. Journal J. Biol. Chem Journal Reference v277 i51 p49577 (2002) Journal Link http://www.jbc.org/cgi/content/full/277/51/49577 Tissue cortex Source Ariadne Pathways -------------------------------------------------------------------------------- MedLine Reference 10958792:5 Sentence In the ovarian carcinoma cell line A2780, inhibition of ERK1/2 activation with the mitogen-activated protein kinase/ERK kinase 1 (MEK1) inhibitor PD98059 resulted in decreased p53 protein half-life and diminished accumulation of p53 protein during exposure to cisplatin. CellLineName A2780 Source Ariadne Pathways -------------------------------------------------------------------------------- MedLine Reference 9159118:3 Sentence Inhibiting activation of ERK1 and ERK2 with the MEK1/2 inhibitor PD98059 has no effect on insulin secretion, indicating that ERK activity is not necessary for secretion under these conditions. Source Ariadne Pathways -------------------------------------------------------------------------------- MedLine Reference 11673351:5 CellType cardiomyocyte Source Ariadne Pathways -------------------------------------------------------------------------------- MedLine Reference 10711350:4 Sentence PD98059, a specific inhibitor of MEK-1 which phosphorylates p44/p42 MAP kinase, strongly suppressed both the thapsigargin (30 nM)- and TPA (30 nM)-induced histamine production, whereas SB203580, a specific inhibitor of p38 MAP kinase, inhibited them only partially. 6. CellType macrophage CellLineName RAW264.7 Source Ariadne Pathways -------------------------------------------------------------------------------- MedLine Reference 11496823:2 Sentence PD98059, a specific inhibitor of MEK-1 which phosphorylates p44/p42 MAP kinase, strongly suppressed the thapsigargin-induced histamine production, the increase in HDC mRNA level and 74-kDa HDC protein expression. CellType macrophage CellLineName RAW264.7 Source Ariadne Pathways -------------------------------------------------------------------------------- MedLine Reference 9235901:1031 Sentence In the mammalian Erk1/2 pathway,
the proximal kinases Raf-1 and B-Raf phosphorylate and activate the dual function threonine/tyrosine kinases MAP/Erk kinases 1 and 2, which in turn phosphorylate Erk1/2. Journal J. Biol. Chem Journal Reference v272 i31 p19125 (1997) Journal Link http://www.jbc.org/cgi/content/full/272/31/19125 Organ heart CellType myocyte CellLineName AR Source Ariadne Pathways; PMID 9927426, 12393899, 10958792, 9159118, 10711350, 11496823, 9235901)
40. RASGRF1 stimulates RHOA (DirectRegulation RASGRF1 --+> RHOA; 11058585 (CellType: neural) We recently isolated a putative GEF , termed p190RhoGEF that binds to RhoA and, when overexpressed in neuronal cells, induces cell rounding and inhibits neurite outgrowth. 12496377 (CellType: b cell, CellLineName: WEHI 231) CD40-induced cellular changes and the colocalization of p190RhoGEF with RhoA The enhanced p190RhoGEF expression after a 48-h CD40 stimulation was also shown by an indirect immunofluorescence for endogenous p190RhoGEF in WEHI 231 B cells (Fig. 2 A , 50–60% induction).; PMID 11058585, 12496377)
41. RASGRF1 stimulates Ras (DirectRegulation RASGRF1 --+> Ras; 8626650 Here we report that mutations within the switch 2 domain of Ras (residues 62-69) inhibit activation of Ras by the mammalian GEFs, Sos1, and GRF/CDC25Mm. 1447167 As a consequence, the CDC25Mm induces a rapid formation of the biologically active Ras.GTP complex. (Tissue: blood, CellType: b cell) Phosphorylation of RasGRP3 by PKC may be critical to modulate its association with Ras at the plasma membrane and the subsequent activation of the ERK MAPK cascade. 14749369 Furthermore, we have recently demonstrated that the ability of RasGRF1 to activate Ras is regulated by the Rho family GTPase Cdc42, by a mechanism that entails the translocation of RasGRF1 to the cell particulate fraction ( 3 , 4 ). 14676298 (CellType: b cell) This defective Ras activation is suppressed by the expression of RasGRP3 as a membrane-attached form, suggesting that phospholipase C-gamma2 regulates RasGRP3 localization and thereby Ras activation. 11500497 Our results suggest that mUBPy may play a role in controlling degradation of CDC25 Mm , thus regulating the level of this Ras-guanine nucleotide exchange factor. 15572660 (Tissue: endothelial) However, RasGRP2 is a Rap1 activator and not a Ras activator, whereas RasGRP3 is an activator of Ras and Rap1. 15213298 RasGRP3 activates both Ras and Rap1 (Yamashita et al., 2000 ), and RasGRP4 activates Ras (Reuther et al., 2002 ; Yang et al., 2002 ). 8717044 (CellLineName: COS-7) These results demonstrate a G-protein-coupled mechanism for Ras activation, mediated by p140 Ras-GRF. 8700529 (CellLineName: CHO) Transient expression of CDC25Mm in CHO cells activates Ras.; PMID 8626650, 1447167, 14749369, 14676298, 11500497, 15572660, 15213298, 8717044, 8700529)
42. RASGRF1 stimulates RAP1A (DirectRegulation RASGRF1 --+> RAP1A; 10196191 In contrast, mutation of residue 70 does not affect the interaction of Cdc25 Mm with Rap1A and even increases the activity toward Ras(Q70L) almost 2-fold, indicating that residue 70 has an important role in the interaction with C3G but not as much with Cdc25 Mm . 15572660 (Tissue: endothelial) However, RasGRP2 is a Rap1 activator and not a Ras activator, whereas RasGRP3 is an activator of Ras and Rap1. 15213298 RasGRP3 activates both Ras and Rap1 (Yamashita et al., 2000 ), and RasGRP4 activates Ras (Reuther et al., 2002 ; Yang et al., 2002 ).; PMID 10196191, 15572660, 15213298)
43. RHOA stimulates MAP3K1 (DirectRegulation RHOA --+> MAP3K1,; 15492006 (Tissue: endoderm) The recent observation that p115RhoGEF and RhoA can bind to MEKK, especially MEKK1 directly, might suggest an alternative pathway from Galpha13 to MEKK activation ( 55 , 59 ). (CellLineName: AP) 11315998 (CellLineName: AP) Moreover, SB203580, a specific inhibitor of p38 mitogen-activated protein kinase (MAPK), and PD-98059, a specific inhibitor of MAPK kinase (MEKK), also reduced IL-1alpha and RhoA expression in Ap cells.; PMID 15492006, 11315998)
44. MAP3K1 modifies MAP2K2 (ProtModification MAP3K1 --+> MAP2K2; 9328344 (CellLineName: 293) MEK2 is Activated by MEKK1 and Ligands for Multiple Receptor Types in 293 Cells 293 cells transfected with HA-MEKK1 or empty vector were stimulated with EGF, carbachol, phorbol 12-myristate 13-acetate, and A1F 4 - as described. 12242299 Conceivably, the two compounds may act through distinct mechanisms, in which U-0126 directly suppresses MKK1/2 activity, whereas PD-98059 suppresses MKK1/2 phosphorylation and activation by upstream kinases such as Raf-1 or MEK kinase-1 ( 5 , 17 ). 8969228 (CellType: neutrophil) Our data suggest that in human neutrophils both MEK1 and MEK2 are activated by MEKK and that PI 3-kinase may modulate MEKK activation and that of its two downstream components (MEK and MAPK). 11588191 (CellLineName: PC 12) In parallel experiments, we verified that c-MEKK1 led to phosphorylation of MAP kinase through a mechanism involving MEK-1/2 activation by examining effects of the MEK-1/2 inhibitor U0126. 7797459 MEKK1 can activate MKK4, MKK3, MEK1, and MEK2( 27 , 46 , 47 ) , suggesting that MEKKs have a broader substrate specificity than MEKs. 9162092 Additionally, the catalytic domain of MEKK1 activated MEK1 and MEK2 in vitro and interacted with MEK in the yeast two-hybrid system. 8940180 Furthermore, expression of MEKK1 in mammalian cells led to the constitutive activation of Mek1 and Mek2 but not of Erk2 ( 34 ). 10918063 (Tissue: squamous, CellType: keratinocyte, CellLineName: TBE) MEKK1 phosphorylates MKK1/2, which then activates two downstream kinases, ERK1 and ERK2, to stimulate the binding of transcription factors to regulate target gene expression ( 68 ).; PMID 10918063, 9328344, 12242299, 8969228, 11588191, 7797459, 9162092, 8940180)